Relations of Homo sapiens AKAP11 in Comparative Toxicogenomics Database, through Pathway Commons
Gene-to-gene relations here were derived automatically, often by joining two papers through a shared chemical. They need not mean that one gene acts on the other.

AKAP11 is affected by 17beta-estradiol [PMID 22574217]; 2,3,7,8-tetrachlorodibenzodioxine [PMID 22298810]; 2-methylcholine [PMID 21179406]; Aflatoxin B2 alpha [PMID 30157460]; CGP 52608 [PMID 28238834]; FR900359 [PMID 37730182]; N(alpha)-methyl-L-tryptophan [PMID 31054353]; Resveratrol [PMID 23557933]; aflatoxin B1 [PMID 27153756]; benzo[a]pyrene [PMID 27901495]; bisphenol A [PMID 31601247]; caffeine [PMID 35688186]; cisplatin [PMID 27594783]; clorgyline [PMID 19691856]; coumarin [PMID 35688186]; crotonaldehyde [PMID 20471460]; cyclosporin A [PMID 25562108]; dexamethasone [PMID 25047013]; isotretinoin [PMID 20436886]; nickel dichloride [PMID 17312168]; nickel sulfate [PMID 22714537]; paracetamol [PMID 21420995]; perfluorooctane-1-sulfonic acid [PMID 27153767]; thimerosal [PMID 27188386]; urethane [PMID 28818685].
AKAP11 is affected by valproic acid [PMID 23527032, 29154799]; vorinostat [PMID 27188386].
AKAP11 is in a complex with RORA.